Organism: Homo sapiens
Assembly: Hetero 26-mer

Components:
CLPX (ATP-dependent clpX-like chaperone, mitochondrial, UniProt O76031), 12 copies
CLPP (ATP-dependent Clp protease proteolytic subunit, mitochondrial, UniProt Q16740), 14 copies

Disease: Fatal infantile lactic acidosis with methylmalonic aciduria [Orphanet:17]: a rare neurometabolic disease characterized by infantile onset of severe encephalomyopathy, lactic acidosis and elevated methylmalonic acid urinary excretion. Clinically it manifests with severe psychomotor delay, hypotonia, failure to thrive, feeding difficulties and dystonia. Epilepsy and multiple congenital anomalies may be associated.
EC: 3.4.21.92
PDB structures: 6h23
Evidence: physical interaction evidence used in manual assertion (ECO:0000353); intact:EBI-25828568
References: PMID 15522782, PMID 31056398

Complex: Mitochondrial endopeptidase ClpXP complex
Complex Portal accession: CPX-6177
Also called: ClpXP protease complex; ClpP-ClpX complex

ATP-dependent serine protease which degrades proteins, potentially playing a central housekeeping function rather than targeting specific substrates. May contribute to mitochondrial protein quality control by degrading misfolded proteins.

Properties: After import into the mitochondria, CLPP is assembled into a double-ringed tetradecameric structure with a hollow chamber containing proteolytic active sites. The tetradecameric structure is capped at each end by the hexameric CLPX AAA ATPase chaperone.

Gene Ontology: zinc ion binding (GO:0008270); endopeptidase Clp complex (GO:0009368); ATP-dependent peptidase activity (GO:0004176); serine-type endopeptidase activity (GO:0004252); ATP binding (GO:0005524); mitochondrial matrix (GO:0005759); proteolysis (GO:0006508)